Reaction: 2,3-Dihydroxycarbamazepine <=> Carbamazepine-o-quinone
KEGG reaction R08316

[Equation]
2,3-Dihydroxycarbamazepine <=> Carbamazepine-o-quinone

[Compounds]
- 2,3-Dihydroxycarbamazepine (C16603, C15H12N2O3)
- Carbamazepine-o-quinone (C16606, C15H10N2O3)

[Substrate-product pairs]
- 2,3-Dihydroxycarbamazepine / Carbamazepine-o-quinone (RC00180)

[Pathways]
- Drug metabolism - cytochrome P450 (map00982)

[Comment]
- unclear reaction
- incomplete reaction
